amaranthin biosynthesis (MetaCyc pathway; reactions matched in BKMS-react)

1. cyclo-Dopa 5-O-glucoside + UDP-glucuronate <=> cyclo-Dopa-glucuronylglucoside + UDP
   enzyme:  (EC 2.4.1)
   note: natural substrates
   ids: KEGG R08817; MetaCyc RXN-8484
2. cyclo-Dopa-glucuronylglucoside + Betalamic acid <=> Amaranthin + H2O
   enzyme:  (EC SPONTANEOUS)
   note: spontaneous; natural substrates
   ids: KEGG R08818; MetaCyc RXN-8485
3. Amaranthin + 1-O-Feruloyl-beta-D-glucose <=> Celosianin II + D-Glucose
   enzyme:  (EC 2.3.1)
   note: natural substrates
   ids: KEGG R08819; MetaCyc RXN-8493
4. amaranthin + 1-O-(4-coumaroyl)-beta-D-glucose = celosianin I + D-glucopyranose
   enzyme:  (EC 2.3.1)
   note: natural substrates
   ids: MetaCyc RXN-8492
Gene names in square brackets are Swiss-Prot proteins with that EC number.